One subsystem of Ecoli-GEM, a genome-scale metabolic model of Escherichia coli str. K-12 substr. MG1655: 24 reactions and 24 genes.

1. 3-deoxy-D-arabino-heptulosonate 7-phosphate synthetase, EC 2.5.1.54
   D-Erythrose 4-phosphate + H2O + Phosphoenolpyruvate → 2-Dehydro-3-deoxy-D-arabino-heptonate 7-phosphate + Phosphate  (cytosol)
   Genes: aroF or aroG or aroH
   Rhea 14718, 14719; KEGG R01826; MetaNetX MNXR97218

2. 3-dehydroquinate synthase, EC 4.2.3.4
   2-Dehydro-3-deoxy-D-arabino-heptonate 7-phosphate → 3-Dehydroquinate + Phosphate  (cytosol)
   Genes: aroB
   Rhea 21968, 21970; KEGG R03083; MetaNetX MNXR97447

3. 3-dehydroquinate dehydratase, irreversible, EC 4.2.1.10
   3-Dehydroquinate → 3-Dehydroshikimate + H2O  (cytosol)
   Genes: aroD
   Rhea 21099, 21097; KEGG R03084; MetaNetX MNXR97449

4. Shikimate dehydrogenase, EC 1.1.1.25, 1.1.1.282
   3-Dehydroshikimate + H+ + Nicotinamide adenine dinucleotide phosphate - reduced ⇌ Nicotinamide adenine dinucleotide phosphate + Shikimate  (cytosol)
   Genes: aroE or ydiB
   Rhea 17739, 17738; KEGG R02413; MetaNetX MNXR104378

5. Shikimate kinase, EC 2.7.1.71
   ATP + Shikimate → ADP + H+ + Shikimate 5-phosphate  (cytosol)
   Genes: aroK or aroL
   Rhea 13121, 13122; KEGG R02412; MetaNetX MNXR104379

6. 3-phosphoshikimate 1-carboxyvinyltransferase, EC 2.5.1.19
   Phosphoenolpyruvate + Shikimate 5-phosphate ⇌ 5-O-(1-Carboxyvinyl)-3-phosphoshikimate + Phosphate  (cytosol)
   Genes: aroA
   Rhea 21259, 21257; KEGG R03460; MetaNetX MNXR103226

7. Chorismate synthase, EC 4.2.3.5
   5-O-(1-Carboxyvinyl)-3-phosphoshikimate → Chorismate + Phosphate  (cytosol)
   Genes: aroC
   Rhea 21020, 21023; KEGG R01714; MetaNetX MNXR96709

8. Anthranilate synthase, EC 4.1.3.27
   Chorismate + L-Glutamine → Anthranilate + L-Glutamate + H+ + Pyruvate  (cytosol)
   Genes: trpD and trpE
   Rhea 21734, 21733; KEGG R00986; MetaNetX MNXR95843

9. Acetyl-CoA:anthranilate acetyltransferase
   Acetyl-CoA + Anthranilate → N-Acetylanthranilate + Coenzyme A  (cytosol)
   Genes: nhoA
   Rhea 28551, 28550; MetaNetX MNXR95213

10. Anthranilate phosphoribosyltransferase, EC 2.4.2.18
   Anthranilate + 5-Phospho-alpha-D-ribose 1-diphosphate → Diphosphate + N-(5-Phospho-D-ribosyl)anthranilate  (cytosol)
   Genes: trpD
   Rhea 11771, 11770; KEGG R01073; MetaNetX MNXR95842

11. Phosphoribosylanthranilate isomerase (irreversible), EC 5.3.1.24
   N-(5-Phospho-D-ribosyl)anthranilate → 1-(2-Carboxyphenylamino)-1-deoxy-D-ribulose 5-phosphate  (cytosol)
   Genes: trpC
   Rhea 21543, 21542; KEGG R03509; MetaNetX MNXR103156

12. Indole-3-glycerol-phosphate synthase, EC 4.1.1.48
   1-(2-Carboxyphenylamino)-1-deoxy-D-ribulose 5-phosphate + H+ → C'-(3-Indolyl)-glycerol 3-phosphate + CO2 + H2O  (cytosol)
   Genes: trpC
   Rhea 23476, 23479; KEGG R03508; MetaNetX MNXR100814

13. Tryptophan synthase (indoleglycerol phosphate), EC 4.2.1.20
   C'-(3-Indolyl)-glycerol 3-phosphate + L-Serine → Glyceraldehyde 3-phosphate + H2O + L-Tryptophan  (cytosol)
   Genes: trpA and trpB
   Rhea 10535, 10533; KEGG R02722; MetaNetX MNXR104343

14. Tryptophanase (L-tryptophan), EC 4.1.99.1
   H2O + L-Tryptophan ⇌ Indole + Ammonium + Pyruvate  (cytosol)
   Genes: tnaA
   Rhea 19556, 19553; KEGG R00673; MetaNetX MNXR104941

15. Tryptophan synthase (indole), EC 4.2.1.122, 4.2.1.20
   Indole + L-Serine → H2O + L-Tryptophan  (cytosol)
   Genes: trpA and trpB
   Rhea 26436, 26435; KEGG R00674; MetaNetX MNXR104946

16. Tryptophan synthase (indoleglycerol phosphate), EC 4.1.2.8, 4.2.1.20
   C'-(3-Indolyl)-glycerol 3-phosphate → Glyceraldehyde 3-phosphate + Indole  (cytosol)
   Genes: trpA and trpB
   Rhea 14082, 14081; KEGG R02340; MetaNetX MNXR99889

17. Phenylalanine transaminase, EC 2.6.1.57, 2.6.1.5, 2.6.1.9, 2.6.1.1
   2-Oxoglutarate + L-Phenylalanine ⇌ L-Glutamate + Phenylpyruvate  (cytosol)
   Genes: tyrB or aspC or ilvE
   Rhea 25153, 25155; KEGG R00694; MetaNetX MNXR126234

18. Tyrosine transaminase, EC 2.6.1.57, 2.6.1.5, 2.6.1.9, 2.6.1.1
   2-Oxoglutarate + L-Tyrosine ⇌ 3-(4-Hydroxyphenyl)pyruvate + L-Glutamate  (cytosol)
   Genes: tyrB or aspC or ilvE
   Rhea 15094, 15096; KEGG R00734; MetaNetX MNXR105000

19. Chorismate mutase, EC 5.4.99.5
   Chorismate → Prephenate  (cytosol)
   Genes: pheA or tyrA
   Rhea 13897, 13899; KEGG R01715; MetaNetX MNXR96708

20. Prephenate dehydrogenase, EC 1.3.1.12
   Nicotinamide adenine dinucleotide + Prephenate → 3-(4-Hydroxyphenyl)pyruvate + CO2 + Nicotinamide adenine dinucleotide - reduced  (cytosol)
   Genes: tyrA
   Rhea 13872, 13870; KEGG R01728; MetaNetX MNXR103121

21. Prephenate dehydratase, EC 4.2.1.91, 4.2.1.51
   H+ + Prephenate → CO2 + H2O + Phenylpyruvate  (cytosol)
   Genes: pheA
   Rhea 21648, 21649; KEGG R01373; MetaNetX MNXR126086

22. Quinate dehydrogenase, EC 1.1.1.24, 1.1.1.282
   Nicotinamide adenine dinucleotide + Quinate → 3-Dehydroquinate + 2 H+ + Nicotinamide adenine dinucleotide - reduced  (cytosol)
   Genes: ydiB
   Rhea 22365, 22367; KEGG R01872; MetaNetX MNXR103398

23. Quinate dehydrogenase (NADP)
   Nicotinamide adenine dinucleotide phosphate + Quinate → 3-Dehydroquinate + 2 H+ + Nicotinamide adenine dinucleotide phosphate - reduced  (cytosol)
   Genes: ydiB

24. Phospho-L-tyrosine phosphatase (periplasmic)
   H2O + Phosphotyrosine → Phosphate + L-Tyrosine  (periplasm)
   Genes: aphA
   Rhea 30866, 30863; MetaNetX MNXR104998

Genes: nhoA, trpD, trpE, pheA, tyrA, aroC, aroF, aroG, aroH, aroB, aroD, trpC, tyrB, aspC, ilvE, aroA, ydiB, aroE, aroK, aroL, tnaA, trpA, trpB, aphA

Subsystem: Tyrosine, Tryptophan, and Phenylalanine Metabolism